tRNA-Containing-N2-Dimetgua-26-MeGua27 (cpd28556) in ModelSEED biochemistry

formula C23H28N10O18P3R2, charge -3; SMILES *OP(=O)([O-])OC[C@H]1O[C@@H](n2cnc3c(=O)[nH]c(N(C)C)nc32)[C@H](O)[C@@H]1OP(=O)([O-])OC[C@H]1O[C@@H](n2cnc3c(=O)[nH]c(NC)nc32)[C@H](O)[C@@H]1OP(=O)([O-])O*

Synonyms: an N2-dimethylguanine26/N2-methylguanine27

MetaCyc tRNA-Containing-N2-Dimetgua-26-MeGua27

Formed in:
- S-Adenosyl-L-methionine + tRNA-Containing-N2-Dimethylgua-26-Gua27 <=> S-Adenosyl-homocysteine + H+ + tRNA-Containing-N2-Dimetgua-26-MeGua27 (rxn22838, EC 2.1.1.215)
Consumed in:
- S-Adenosyl-L-methionine + tRNA-Containing-N2-Dimetgua-26-MeGua27 <=> S-Adenosyl-homocysteine + H+ + tRNA-Containing-N2-DiMeGua-26-DiMeGua27 (rxn22839, EC 2.1.1.215)